Kinetic measurements of one enzymatic reaction
Bos taurus: acylphosphatase (EC 3.6.1.7), ACYP1 (P41500). Source: Common-type acylphosphatase: steady-state kinetics and leaving-group dependence (PMID 9355750).
  forward direction; tissue testis; rate law Michaelis-Menten; Km(2-Methoxybenzoyl phosphate) 0.00015 ± 1e-05 M, kcat 1457 ± 10 s^-1, kcat/Km(2-Methoxybenzoyl phosphate) 9.713e+06 M^-1 s^-1

Reaction: H2O + 2-Methoxybenzoyl phosphate <-> Phosphate + o-Methoxybenzoate (SABIO-RK)